YSR3, sphinganine kinase YSR3 (Saccharomyces cerevisiae S288c)

Lipid-related gene in the LIPID MAPS Proteome Database (LMP006929). Gene ID 853927. UniProt P23501.

Synonyms: LBP2
Alternate names: sphinganine kinase YSR3
EC Number: 3.1.3.-
Function: Dihydrosphingosine 1-phosphate phosphatase required for efficient ceramide synthesis from exogenous sphingoid bases. Involved in endocytosis and calcium-mediated signaling. {ECO:0000269 PubMed:10477278, ECO:0000269 PubMed:10563329, ECO:0000269 PubMed:10856228, ECO:0000269 PubMed:9353337, ECO:0000269 PubMed:9419344}.
Similarity: Belongs to the type 2 lipid phosphate phosphatase family. {ECO:0000305}.
Subcellular Location: Endoplasmic reticulum membrane {ECO:0000269 PubMed:10477278, ECO:0000269 PubMed:10563329, ECO:0000269 PubMed:9353337}; Multi-pass membrane protein {ECO:0000269 PubMed:10477278, ECO:0000269 PubMed:10563329, ECO:0000269 PubMed:9353337}.
KEGG pathways: Sphingolipid metabolism
Reactome pathways: Sphingolipid de novo biosynthesis; Sphingolipid metabolism
GO function: sphingosine-1-phosphate phosphatase activity (IDA)
GO process: phospholipid dephosphorylation (IDA); sphingolipid biosynthetic process (IMP)
GO component: endoplasmic reticulum (IDA); integral component of membrane (IEA)
Domains: Phosphatidic acid phosphatase type 2/haloperoxidase